D-threonate degradation (MetaCyc pathway; reactions matched in BKMS-react)

1. ATP + D-threonate = ADP + 4-phospho-D-threonate
   enzyme: D-threonate 4-kinase (EC 2.7.1.219)
   note: natural substrates
   ids: MetaCyc RXN-18596; BRENDA BR52169
2. 4-phospho-D-threonate + NAD+ = 3-dehydro-4-phospho-D-erythronate + NADH + H+
   enzyme: no enzyme assigned; 4-phospho-D-threonate 3-dehydrogenase (EC 1.1.1.408)
   note: natural substrates
   ids: MetaCyc RXN-18599; BRENDA BR52020
3. 3-dehydro-4-phospho-D-erythronate = glycerone phosphate + CO2
   enzyme: 4-phospho-D-threonate 3-dehydrogenase (EC 1.1.1.408); 4-phospho-D-erythronate 3-dehydrogenase (EC 1.1.1.409); 3-dehydro-4-phosphotetronate decarboxylase (EC 4.1.1.104) [Escherichia coli K-12 otnC]
   note: natural substrates
   ids: MetaCyc RXN-18588,RXN-18589; BRENDA BR52021,BR52024
Gene names in square brackets are Swiss-Prot proteins with that EC number.